Pathway figure: Pregnancy switches adrenergic signal transduction in rat and human uterine myocytes as probed by BKCa channel activity
Paper: Pregnancy switches adrenergic signal transduction in rat and human uterine myocytes as probed by BKCa channel activity. Xiao-Bo Zhou, et al. J Physiol. 2000 Apr 15;524(Pt 2):339-352. PMC2269869, F11

Caption: Shown is the α2- and β-AR coupling to AC in cells of the non-pregnant (upper panel) and pregnant myometrium (lower panel). Catecholamines are the physiological AR ligands which act simultaneously through receptors coupled to stimulatory (s) and inhibitory (i) G proteins. The thickness and position of arrows between G protein subunits and AC indicate the predominant effect and the subunit involved in the respective signal transduction pathway. Note that the G proteins must bind GTP and dissociate before they become active.
